E4F1 (E4F transcription factor 1)
Homo sapiens, OmniPath curated transcription factor targets

Targets, with the resources that list them (1):
- CCNA2 (cyclin A2): CollecTRI, DoRothEA, DoRothEA-A, ExTRI, HTRI, HTRIdb, TRRUST; PMID 11283272, 14645522, 15805267
